Relations of Homo sapiens MAGOH2P in Comparative Toxicogenomics Database, through Pathway Commons

MAGOH2P is affected by bisphenol A [PMID 31715268]; sodium dodecyl sulfate [PMID 31734321].